# T-box(Asp) - Bacillales

Organism: Bacillales
Source: RegPrecise 3
Regulator type: RNA regulatory element
Genomes: Oceanobacillus iheyensis HTE831 (2 genes); Bacillus cereus ATCC 14579 (3 genes); Geobacillus kaustophilus HTA426 (2 genes); Paenibacillus sp. JDR-2 (2 genes)

Regulated gene orthologs, most conserved first:
- hisS (Histidyl-tRNA synthetase (EC 6.1.1.21)): 4 of 4 genomes (OB2020, BC4398, GK2573, Pjdr2_4376)
- aspS (Aspartyl-tRNA synthetase (EC 6.1.1.12)): 4 of 4 genomes (OB2019, BC4397, GK2572, Pjdr2_4375)
- asnS3 (Aspartyl-tRNA synthetase (EC 6.1.1.12) @ Aspartyl-tRNA(Asn) synthetase (EC 6.1.1.23)): 1 of 4 genomes (BC2169)

Biological process: Amino acid metabolism
Effector: Asp-tRNA
Regulator family: RF00230
